Organism: Mus musculus

Ligands in cell-cell communication lists:
- L-Glutamic acid: listed by MEBOCOST; metabolite receptor; PMID 32109663

Receptor: Grid1
Protein name: Glutamate receptor ionotropic, delta-1